Pathway figure: Filamentation signaling pathway
Paper: PathFinder: mining signal transduction pathway segments from protein-protein interaction networks. Gurkan Bebek, et al. BMC Bioinformatics. 2007;8:335-335. PMC2100073, F5
Automatic matches of the figure's words to Homo sapiens gene names (unchecked): DDIT4, MAPK10, STK24, MAPK9, MAPK14, CDC42, MAPK11, MAPK12, MAPK8, BUB1B, SFTPA2, MAPK13, MAPK1, MAPK3

Caption: The filamentation signaling pathway. (A) The main chain of the filamentation pathway (KEGG Database), (B) PathFinder output for the Sho1-Tec1 pair (75% recall, 17% precision). For (A), the dashed interactions indicate that these interactions do not exists in the database. For (B), the proteins that were not on the main chain of the pathway were not colored, whereas the proteins on the main chain are colored grey. Proteins that are part of other pathways are colored with different colors.
